N-acetyltryptamine (cpd39941) in ModelSEED biochemistry

formula C12H14N2O, charge 0; SMILES CC(=O)NCCc1c[nH]c2ccccc12; InChIKey NVUGEQAEQJTCIX-UHFFFAOYSA-N

Synonyms: N-[2-(1H-indol-3-yl)ethyl]acetamide

ChEBI 55515

Formed in:
- Acetyl-CoA + Tryptamine <=> CoA + H+ + N-acetyltryptamine (rxn56044)
Consumed in:
- H2O + N-acetyltryptamine <=> Acetate + Tryptamine (rxn56263)